mml-miR-29b-3p
Macaca nemestrina, miRTarBase

Content: experimentally tested microRNA to target interactions; genes are those of the organism named

Repressed targets with strong evidence (1):
- PDGFB (platelet derived growth factor subunit B): Luciferase reporter assay, Microarray, Northern blot, qRT-PCR, Western blot; PMID 22932723
